Pathway figure: Summary of the defensive effects of PHC against rI/R-induced acute lung injury, and the potential pathogenesis
Paper: Penehyclidine hydrochloride inhibits renal ischemia/reperfusion-induced acute lung injury by activating the Nrf2 pathway. Zhaohui Liu, et al. Aging (Albany NY). 2020 Jul 15;12(13):13400-13421. PMC7377887, Figure 11

Caption: Summary of the defensive effects of PHC against rI/R-induced acute lung injury, and the potential pathogenesis. PHC greatly ameliorated rI/R-induced acute lung injury by suppressing oxidative stress and inflammation. These effects of PHC were linked to its stimulation of the ARE/Nrf2/AMPK pathways and its inhibition of NF-κB and NLRP3 signaling. However, the mitigation of NF-κB and NLRP3 signaling by PHC appeared to be Nrf2-independent and Nrf2-dependent, respectively.
